A mathematical model (Arabidopsis thaliana)

Compartments: def (size 1)

Species
- cCOP1c: initial 0.3269
- cCOP1d: initial 0.2566
- cCOP1n: initial 0.65
- cE3: initial 0.1503
- cE3_m: initial 0.2991
- cE3n: initial 0.0286
- cE4: initial 0.207
- cE4_m: initial 0.1012
- cEC: initial 0.0709
- cEG: initial 0.0041
- cG: initial 0.0196
- cG_m: initial 0.1017
- cL: initial 0.506
- cLUX: initial 0.576
- cLUX_m: initial 0.1012
- cL_m: initial 1.0151
- cLm: initial 0.0788
- cNI: initial 0.0697
- cNI_m: initial 0.0731
- cP: initial 0.956
- cP7: initial 0.1167
- cP7_m: initial 0.4016
- cP9: initial 0.0238
- cP9_m: initial 0.0658
- cT: initial 0.0435
- cT_m: initial 0.0977
- cZG: initial 0.0755
- cZTL: initial 0.2505

Reactions
1. cL_m_trscr: (nothing) => cL_m
   modifiers: cNI, cP, cP7, cP9, cT
   rate = def * function_4_cL_m_trscr(L, a, cNI, cP, cP7, cP9, cT, def, g1, n1, q1)
2. cL_m_degr: cL_m => (nothing)
   modifier: cL_m
   rate = def * function_4_cL_m_degr_L(m1, L, m2, cL_m, def)
3. cL_trsl: (nothing) => cL
   modifiers: cL_m
   rate = def * function_4_cL_trsl(L, cL_m, def, p1, p2)
4. cL_degr: cL => (nothing)
   modifier: cL
   rate = def * function_4_cL_degr_1(c, cL, def, g3, m3, p3)
5. cL_modif: (nothing) => cLm
   modifiers: cL
   rate = def * function_4_cL_modif_1(c, cL, def, g3, p3)
6. cLm_degr: cLm => (nothing)
   modifier: cLm
   rate = def * function_4_cLm_degr_1(cLm, def, m4)
7. cP_trsl: (nothing) => cP
   modifier: cP
   rate = def * function_4_cP_trsl(D, cP, def, p7)
8. cP_degr: cP => (nothing)
   modifier: cP
   rate = def * function_4_cP_degr(L, cP, def, m11)
9. cP9_m_trscr: (nothing) => cP9_m
   modifiers: cEC, cL, cP
   rate = def * function_4_cP9_m_trscr_1(L, cEC, cL, cP, def, e, g8, g9, n4, n7, q3)
10. cP9_m_degr: cP9_m => (nothing)
   modifier: cP9_m
   rate = def * function_4_cP9_m_degr_1(cP9_m, def, m12)
11. cP9_trsl: (nothing) => cP9
   modifiers: cP9_m
   rate = def * function_4_cP9_trsl_1(cP9_m, def, p8)
12. cP9_degr: cP9 => (nothing)
   modifier: cP9
   rate = def * function_4_cP9_degr(D, cP9, def, m13, m22)
13. cP7_m_trscr: (nothing) => cP7_m
   modifiers: cL, cLm, cP9
   rate = def * function_4_cP7_m_trscr_1(cL, cLm, cP9, def, e, f, g10, g11, n8, n9)
14. cP7_m_degr: cP7_m => (nothing)
   modifier: cP7_m
   rate = def * function_4_cP7_m_degr_1(cP7_m, def, m14)
15. cP7_trsl: (nothing) => cP7
   modifiers: cP7_m
   rate = def * function_4_cP7_trsl_1(cP7_m, def, p9)
16. cP7_degr: cP7 => (nothing)
   modifier: cP7
   rate = def * function_4_cP7_degr(D, cP7, def, m15, m23)
17. cNI_m_trscr: (nothing) => cNI_m
   modifiers: cLm, cP7
   rate = def * function_4_cNI_m_trscr_1(b, cLm, cP7, def, e, g12, g13, n10, n11)
18. cNI_m_degr: cNI_m => (nothing)
   modifier: cNI_m
   rate = def * function_4_cNI_m_degr_1(cNI_m, def, m16)
19. cNI_trsl: (nothing) => cNI
   modifiers: cNI_m
   rate = def * function_4_cNI_trsl_1(cNI_m, def, p10)
20. cNI_degr: cNI => (nothing)
   modifier: cNI
   rate = def * function_4_cNI_degr(D, cNI, def, m17, m24)
21. cT_m_trscr: (nothing) => cT_m
   modifiers: cEC, cL
   rate = def * function_4_cT_m_trscr(cEC, cL, def, e, g4, g5, n2)
22. cT_m_degr: cT_m => (nothing)
   modifier: cT_m
   rate = def * function_4_cT_m_degr_1(cT_m, def, m5)
23. cT_trsl: (nothing) => cT
   modifiers: cT_m
   rate = def * function_4_cT_trsl_1(cT_m, def, p4)
24. cT_degr: cT => (nothing)
   modifiers: cZG, cZTL, cT
   rate = def * function_4_cT_degr(D, cT, cZG, cZTL, def, m6, m7, m8, p5)
25. cE4_m_trscr: (nothing) => cE4_m
   modifiers: cEC, cL
   rate = def * function_4_cLUX_m_trscr(cEC, cL, def, e, g2, g6, n13)
26. cE4_m_degr: cE4_m => (nothing)
   modifier: cE4_m
   rate = def * function_4_cE4_m_degr_1(cE4_m, def, m34)
27. cE4_trsl: (nothing) => cE4
   modifiers: cE4_m
   rate = def * function_4_cE4_trsl_1(cE4_m, def, p23)
28. cE4_degr: cE4 => (nothing)
   modifiers: cCOP1d, cCOP1n, cE3n, cLUX, cE4
   rate = def * function_4_cE4_degr_1(cCOP1d, cCOP1n, cE3n, cE4, cLUX, def, m35, m36, m37, p21, p25, p26)
29. cE3_m_trscr: (nothing) => cE3_m
   modifiers: cL
   rate = def * function_4_cE3_m_trscr_1(cL, def, e, g16, n3)
30. cE3_m_degr: cE3_m => (nothing)
   modifier: cE3_m
   rate = def * function_4_cE3_m_degr_1(cE3_m, def, m26)
31. cE3_trsl: (nothing) => cE3
   modifiers: cE3_m
   rate = def * function_4_cE3_trsl_1(cE3_m, def, p16)
32. cE3_degr: cE3 => (nothing)
   modifiers: cCOP1c, cE3
   rate = def * function_4_cE3_degr_1(cCOP1c, cE3, def, m9)
33. cE3n_import: cE3 => cE3n
   modifiers: cE3, cE3n
   rate = def * function_4_cE3n_import_1(cE3, cE3n, def, p19, p20)
34. cE3n_degr: cE3n => (nothing)
   modifiers: cCOP1d, cCOP1n, cE4, cG, cLUX, cE3n
   rate = def * function_4_cE3n_degr_1(cCOP1d, cCOP1n, cE3n, cE4, cG, cLUX, def, m19, m29, m30, m36, m37, p17, p21, p25, p26, p28, p29)
35. cLUX_m_trscr: (nothing) => cLUX_m
   modifiers: cEC, cL
   rate = def * function_4_cLUX_m_trscr(cEC, cL, def, e, g2, g6, n13)
36. cLUX_m_degr: cLUX_m => (nothing)
   modifier: cLUX_m
   rate = def * function_4_cLUX_m_degr_1(cLUX_m, def, m34)
37. cLUX_trsl: (nothing) => cLUX
   modifiers: cLUX_m
   rate = def * function_4_cLUX_trsl_1(cLUX_m, def, p27)
38. cLUX_degr: cLUX => (nothing)
   modifiers: cCOP1d, cCOP1n, cE3n, cE4, cLUX
   rate = def * function_4_cLUX_degr_1(cCOP1d, cCOP1n, cE3n, cE4, cLUX, def, m36, m37, m39, p21, p25, p26)
39. cCOP1c_trsl: (nothing) => cCOP1c
   rate = def * function_4_cCOP1c_trsl_1(def, n5)
40. cCOP1c_degr: cCOP1c => (nothing)
   modifier: cCOP1c
   rate = def * function_4_cCOP1c_degr(L, cCOP1c, def, m27, p15)
41. cCOP1n_import: cCOP1c => cCOP1n
   modifier: cCOP1c
   rate = def * function_4_cCOP1n_import_1(cCOP1c, def, p6)
42. cCOP1n_degr: cCOP1n => (nothing)
   modifier: cCOP1n
   rate = def * function_4_cCOP1n_degr(L, cCOP1n, def, m27, p15)
43. cCOP1d_activ: cCOP1n => cCOP1d
   modifiers: cP, cCOP1n
   rate = def * function_4_cCOP1d_activ(L, cCOP1n, cP, def, n14, n6)
44. cCOP1d_degr: cCOP1d => (nothing)
   modifier: cCOP1d
   rate = def * function_4_cCOP1d_degr(D, cCOP1d, def, m31, m33)
45. cG_m_trscr: (nothing) => cG_m
   modifiers: cEC, cL, cP
   rate = def * function_4_cG_m_trscr_1(L, cEC, cL, cP, def, e, g14, g15, n12, q2)
46. cG_m_degr: cG_m => (nothing)
   modifier: cG_m
   rate = def * function_4_cG_m_degr_1(cG_m, def, m18)
47. cG_trsl: (nothing) => cG
   modifiers: cG_m
   rate = def * function_4_cG_trsl_1(cG_m, def, p11)
48. cG_degr: cG => (nothing)
   modifiers: cE3n, cG
   rate = def * function_4_cG_degr_1(cE3n, cG, def, m19, p17, p28, p29)
49. cG_cZTL_assoc: cG + cZTL <=> cZG
   modifiers: cG, cZG, cZTL
   rate = def * function_4_cG_cZTL_assoc(D, L, cG, cZG, cZTL, def, p12, p13)
50. cZTL_trsl: (nothing) => cZTL
   rate = def * function_4_cZTL_trsl_1(def, p14)
51. cZTL_degr: cZTL => (nothing)
   modifier: cZTL
   rate = def * function_4_cZTL_degr_1(cZTL, def, m20)
52. cZG_degr: cZG => (nothing)
   modifier: cZG
   rate = def * function_4_cZG_degr_1(cZG, def, m21)
53. cG_cE3_assoc: cE3 + cG => cEG
   modifiers: cE3, cG
   rate = def * function_4_cG_cE3_assoc_1(cE3, cG, def, p17)
54. cEG_degr: cEG => (nothing)
   modifiers: cCOP1c, cCOP1d, cCOP1n, cE3n, cG, cEG
   rate = def * function_4_cEG_degr_1(cCOP1c, cCOP1d, cCOP1n, cE3n, cEG, cG, def, m10, m19, m9, p17, p18, p28, p29, p31)
55. cEC_form: (nothing) => cEC
   modifiers: cCOP1d, cCOP1n, cE3n, cE4, cLUX
   rate = def * function_4_cEC_form_1(cCOP1d, cCOP1n, cE3n, cE4, cLUX, def, m36, m37, p21, p25, p26)
56. cEC_degr: cEC => (nothing)
   modifiers: cCOP1d, cCOP1n, cE3n, cEG, cG, cEC
   rate = def * function_4_cEC_degr(L, cCOP1d, cCOP1n, cE3n, cEC, cEG, cG, d, def, g7, m10, m19, m32, m36, m37, m9, p17, p18, p24, p28, p29, p31)

Rules and equations
- step1 = stepFunction(time, offsetStep1, amplitudeStep1, phaseStep1, pulseDurationStep1, cyclePeriodStep1, rampDurationStep1)
- L = step1
- D = 1 - L

Functions
- function_4_cLUX_m_trscr(cEC, cL, def, e, g2, g6, n13) = n13 * g2 / (cEC + g2) * g6^e / (cL^e + g6^e) / def
- function_4_cL_degr_1(c, cL, def, g3, m3, p3) = (m3 * cL + p3 * cL^c / (cL^c + g3^c)) / def
- function_4_cL_modif_1(c, cL, def, g3, p3) = p3 * cL^c / (cL^c + g3^c) / def
- function_4_cLm_degr_1(cLm, def, m4) = m4 * cLm / def
- function_4_cP9_m_degr_1(cP9_m, def, m12) = m12 * cP9_m / def
- function_4_cP9_trsl_1(cP9_m, def, p8) = p8 * cP9_m / def
- function_4_cP7_m_trscr_1(cL, cLm, cP9, def, e, f, g10, g11, n8, n9) = (n8 * (cLm + cL)^e / ((cLm + cL)^e + g10^e) + n9 * cP9^f / (cP9^f + g11^f)) / def
- function_4_cP7_m_degr_1(cP7_m, def, m14) = m14 * cP7_m / def
- function_4_cP7_trsl_1(cP7_m, def, p9) = p9 * cP7_m / def
- function_4_cNI_m_trscr_1(b, cLm, cP7, def, e, g12, g13, n10, n11) = (n10 * cLm^e / (cLm^e + g12^e) + n11 * cP7^b / (cP7^b + g13^b)) / def
- function_4_cNI_m_degr_1(cNI_m, def, m16) = m16 * cNI_m / def
- function_4_cNI_trsl_1(cNI_m, def, p10) = p10 * cNI_m / def
- function_4_cT_m_trscr(cEC, cL, def, e, g4, g5, n2) = n2 * g4 / (cEC + g4) * g5^e / (cL^e + g5^e) / def
- function_4_cT_m_degr_1(cT_m, def, m5) = m5 * cT_m / def
- function_4_cT_trsl_1(cT_m, def, p4) = p4 * cT_m / def
- function_4_cE4_m_degr_1(cE4_m, def, m34) = m34 * cE4_m / def
- function_4_cE4_trsl_1(cE4_m, def, p23) = p23 * cE4_m / def
- function_4_cE4_degr_1(cCOP1d, cCOP1n, cE3n, cE4, cLUX, def, m35, m36, m37, p21, p25, p26) = (m35 * cE4 + p25 * cE4 * cE3n - p21 * p25 * cE4 * cE3n / (p26 * cLUX + p21 + m37 * cCOP1d + m36 * cCOP1n)) / def
- function_4_cE3_m_trscr_1(cL, def, e, g16, n3) = n3 * g16^e / (cL^e + g16^e) / def
- function_4_cE3_m_degr_1(cE3_m, def, m26) = m26 * cE3_m / def
- function_4_cE3_trsl_1(cE3_m, def, p16) = p16 * cE3_m / def
- function_4_cE3_degr_1(cCOP1c, cE3, def, m9) = m9 * cE3 * cCOP1c / def
- function_4_cE3n_import_1(cE3, cE3n, def, p19, p20) = (p19 * cE3 - p20 * cE3n) / def
- function_4_cE3n_degr_1(cCOP1d, cCOP1n, cE3n, cE4, cG, cLUX, def, m19, m29, m30, m36, m37, p17, p21, p25, p26, p28, p29) = (m29 * cE3n * cCOP1n + m30 * cE3n * cCOP1d + p25 * cE4 * cE3n - p21 * p25 * cE4 * cE3n / (p26 * cLUX + p21 + m37 * cCOP1d + m36 * cCOP1n) + p17 * cE3n * p28 * cG / (p29 + m19 + p17 * cE3n)) / def
- function_4_cLUX_m_degr_1(cLUX_m, def, m34) = m34 * cLUX_m / def
- function_4_cLUX_trsl_1(cLUX_m, def, p27) = p27 * cLUX_m / def
- function_4_cLUX_degr_1(cCOP1d, cCOP1n, cE3n, cE4, cLUX, def, m36, m37, m39, p21, p25, p26) = (m39 * cLUX + p26 * cLUX * p25 * cE4 * cE3n / (p26 * cLUX + p21 + m37 * cCOP1d + m36 * cCOP1n)) / def
- function_4_cCOP1c_trsl_1(def, n5) = n5 / def
- function_4_cCOP1n_import_1(cCOP1c, def, p6) = p6 * cCOP1c / def
- function_4_cG_m_degr_1(cG_m, def, m18) = m18 * cG_m / def
- function_4_cL_m_degr_L(m1, L, m2, cL_m, def) = (m1 * L + m2) * cL_m / def
- function_4_cG_trsl_1(cG_m, def, p11) = p11 * cG_m / def
- function_4_cG_degr_1(cE3n, cG, def, m19, p17, p28, p29) = (m19 * cG + p28 * cG - p29 * p28 * cG / (p29 + m19 + p17 * cE3n)) / def
- function_4_cZTL_trsl_1(def, p14) = p14 / def
- function_4_cZTL_degr_1(cZTL, def, m20) = m20 * cZTL / def
- function_4_cZG_degr_1(cZG, def, m21) = m21 * cZG / def
- function_4_cG_cE3_assoc_1(cE3, cG, def, p17) = p17 * cE3 * cG / def
- function_4_cEG_degr_1(cCOP1c, cCOP1d, cCOP1n, cE3n, cEG, cG, def, m10, m19, m9, p17, p18, p28, p29, p31) = (m9 * cEG * cCOP1c + p18 * cEG - p31 * (p18 * cEG + p17 * cE3n * p28 * cG / (p29 + m19 + p17 * cE3n)) / (m9 * cCOP1n + m10 * cCOP1d + p31)) / def
- function_4_cEC_form_1(cCOP1d, cCOP1n, cE3n, cE4, cLUX, def, m36, m37, p21, p25, p26) = p26 * cLUX * p25 * cE4 * cE3n / (p26 * cLUX + p21 + m37 * cCOP1d + m36 * cCOP1n) / def
- stepFunction(t, offset, amplitude, phase, pulseDuration, cyclePeriod, rampDuration) = offset + 0.5 * amplitude * (1 + tanh(cyclePeriod * ((t + phase) / cyclePeriod - floor((t + phase) / cyclePeriod)) / rampDuration)) - 0.5 * amplitude * (1 + tanh((cyclePeriod * ((t + phase) / cyclePeriod - floor((t + phase) / cyclePeriod)) - pulseDuration) / rampDuration)) + 0.5 * amplitude * (1 + tanh((cyclePeriod * ((t + phase) / cyclePeriod - floor((t + phase) / cyclePeriod)) - cyclePeriod) / rampDuration))
- function_4_cL_m_trscr(L, a, cNI, cP, cP7, cP9, cT, def, g1, n1, q1) = (L * q1 * cP + n1 * g1^a / ((cP9 + cP7 + cNI + cT)^a + g1^a)) / def
- function_4_cL_trsl(L, cL_m, def, p1, p2) = cL_m * (p1 * L + p2) / def
- function_4_cP_trsl(D, cP, def, p7) = p7 * D * (1 - cP) / def
- function_4_cP_degr(L, cP, def, m11) = m11 * cP * L / def
- function_4_cP9_m_trscr_1(L, cEC, cL, cP, def, e, g8, g9, n4, n7, q3) = (L * q3 * cP + (n4 + n7 * cL^e / (cL^e + g9^e)) * g8 / (cEC + g8)) / def
- function_4_cP9_degr(D, cP9, def, m13, m22) = (m13 + m22 * D) * cP9 / def
- function_4_cP7_degr(D, cP7, def, m15, m23) = (m15 + m23 * D) * cP7 / def
- function_4_cNI_degr(D, cNI, def, m17, m24) = (m17 + m24 * D) * cNI / def
- function_4_cT_degr(D, cT, cZG, cZTL, def, m6, m7, m8, p5) = ((m6 + m7 * D) * cT * (p5 * cZTL + cZG) + m8 * cT) / def
- function_4_cCOP1c_degr(L, cCOP1c, def, m27, p15) = m27 * cCOP1c * (1 + p15 * L) / def
- function_4_cCOP1n_degr(L, cCOP1n, def, m27, p15) = m27 * cCOP1n * (1 + p15 * L) / def
- function_4_cCOP1d_activ(L, cCOP1n, cP, def, n14, n6) = (n6 * L * cP * cCOP1n + n14 * cCOP1n) / def
- function_4_cCOP1d_degr(D, cCOP1d, def, m31, m33) = m31 * (1 + m33 * D) * cCOP1d / def
- function_4_cG_m_trscr_1(L, cEC, cL, cP, def, e, g14, g15, n12, q2) = (L * q2 * cP + n12 * g14 / (cEC + g14) * g15^e / (cL^e + g15^e)) / def
- function_4_cG_cZTL_assoc(D, L, cG, cZG, cZTL, def, p12, p13) = (p12 * L * cZTL * cG - p13 * D * cZG) / def
- function_4_cEC_degr(L, cCOP1d, cCOP1n, cE3n, cEC, cEG, cG, d, def, g7, m10, m19, m32, m36, m37, m9, p17, p18, p24, p28, p29, p31) = (m36 * cCOP1n * cEC + m37 * cCOP1d * cEC + m32 * cEC * (1 + p24 * L * (p28 * cG / (p29 + m19 + p17 * cE3n) + (p18 * cEG + p17 * cE3n * p28 * cG / (p29 + m19 + p17 * cE3n)) / (m9 * cCOP1n + m10 * cCOP1d + p31))^d / ((p28 * cG / (p29 + m19 + p17 * cE3n) + (p18 * cEG + p17 * cE3n * p28 * cG / (p29 + m19 + p17 * cE3n)) / (m9 * cCOP1n + m10 * cCOP1d + p31))^d + g7^d))) / def

Parameters
n1 = 1.99252; n2 = 0.681481; n3 = 0.164728; n4 = 0.0455706; n5 = 0.23; n6 = 20; n7 = 0.142053; n8 = 0.46468; n9 = 0.120543; n10 = 0.531044; n11 = 1.04887; n12 = 8.43922
n13 = 1.18472; n14 = 0.1; g1 = 0.0867286; g2 = 0.0110963; g3 = 0.6; g4 = 0.00503235; g5 = 0.202472; g6 = 0.286047; g7 = 0.456327; g8 = 0.0278553; g9 = 0.326426; g10 = 0.598006
g11 = 0.970656; g12 = 0.2; g13 = 1; g14 = 0.00518249; g15 = 0.491853; g16 = 0.218353; m1 = 0.0481346; m2 = 0.451865; m3 = 0.175655; m4 = 0.2; m5 = 0.3; m6 = 0.171889
m7 = 0.491324; m8 = 0.330135; m9 = 1.42874; m10 = 1; m11 = 1; m12 = 1; m13 = 0.32; m14 = 0.583172; m15 = 0.7; m16 = 0.543422; m17 = 0.5; m18 = 2.38993
m19 = 0.470832; m20 = 0.6; m21 = 0.08; m22 = 0.0960543; m23 = 0.54492; m24 = 0.111194; m25 = 1.8; m26 = 0.5; m27 = 0.1; m28 = 20; m29 = 6.58296; m30 = 3.12936
m31 = 0.3; m32 = 0.2; m33 = 13; m34 = 0.746198; m35 = 0.183826; m36 = 0.0936246; m37 = 0.438304; m38 = 0.5; m39 = 0.366105; a = 2; b = 2; c = 2
d = 2; e = 2; f = 2; p1 = 0.071504; p2 = 0.202627; p3 = 0.073815; p4 = 0.517839; p5 = 3.69349; p6 = 0.6; p7 = 0.3; p8 = 0.409838; p9 = 0.857048
p10 = 0.88103; p11 = 0.4935; p12 = 2.43271; p13 = 0.164714; p14 = 0.10936; p15 = 3; p16 = 0.985588; p17 = 4.32998; p18 = 3.48113; p19 = 1.74108; p20 = 0.194072; p21 = 1
p22 = 0.5; p23 = 0.74; p24 = 14.5984; p25 = 8; p26 = 0.3; p27 = 1.04801; p28 = 2; p29 = 0.1; p30 = 0.600424; p31 = 0.1; q1 = 0.6; q2 = 0.57337
q3 = 2.91645; E34 = 1; Gn = 1; EGn = 1; offsetStep1 = 0; amplitudeStep1 = 1; phaseStep1 = 0; pulseDurationStep1 = 12; cyclePeriodStep1 = 24; rampDurationStep1 = 0.05

Events
- event_0: when time > 314, set offsetStep1 = 1, amplitudeStep1 = 0

This is Flis2015 - Plant clock gene circuit (P2011.2.1 PLM_71 ver 2) (BioModels BIOMD0000000598).

Organism: Arabidopsis thaliana
Publication: PMID 26468131
Annotated as: GO:0042752

cL_m_degr, param m1, modified to ensure light rate > dark rate. Parameter set from PLM_67v2_LDLLLDs_newFFT_1, with modification to m1 (= old_m1 - m2).